SynGO synapse annotation of Camk4
GO-CAM causal activity model. Organism: Mus musculus.
Rationale: The paper examines the implications of the targeted deletion of Calcium /Calmodulin kinase IV. Figure 3C and figure 5B show impairment in LTP in CA1 neurons. The impairment is stronger if four tetanic stimulations are used (5B, in comparison to two stimulations in 3C). Figure 3D: no effect is seen on LTD in CA1 neurons. Figure 6 shows basal and depolarization-induced phosphorylation of CREB in primary cortical neurons of KO, het and WT E14 mice. Phosphorylation is low in the non-stimulated neurons but is dramatically increased upon depolarization of WT and HET neurons. No change is seen in the KO samples, implying that the major activity-dependent kinase phosphorylating CREB is Calcium /Calmodulin kinase IV. Figure 7A,C show (A) and quantify (C) decreased phospho-CREB staining of CA1 neurons of glutamate-perfused hippocampal slices of KO mice compared with WT littermates. Figure 5 and table 1 demonstrate an effect of Calcium /Calmodulin kinase IV KO on synaptic transmission and on LTD in cultured cultured Purkinje neurons. The effect is seen only at the late phase of LTP. Taking together, the paper shows that Calcium /Calmodulin kinase IV is necessary for the phosphorylation of CREB, and that Calcium /Calmodulin kinase IV signaling is important for the generation of proper LTP/LTD.. Experimental description: Male WT and CaMKIV/Gr KO littermate mice at 6-8 weeks of age were anesthetized with inhaled halothane.

Annotated activities:
1. activity of Camk4 [cell fractionation, field potential recording, knockout, qualitative western immunoblotting: PMID 10964952]
   part of: postsynaptic modulation of chemical synaptic transmission (occurs in glutamatergic synapse (part of hippocampal formation)) [PMID 10964952]
2. activity of Camk4 [cell fractionation, field potential recording, knockout, qualitative western immunoblotting: PMID 10964952]
   part of: postsynaptic modulation of chemical synaptic transmission (occurs in GABA-ergic synapse (part of cerebellum)) [PMID 10964952]

Gene products: Camk4